Wtip (MGI:MGI:2141920)
GO-CAM causal activity model. Organism: Mus musculus.

Annotated activities:
- Wtip acts causally upstream of or within miRNA-mediated post-transcriptional gene silencing [sequence orthology: GO_REF:0000008]
Other statements:
- Wtip (located in P-body) [sequence orthology: GO_REF:0000008]